RSM10 (SGD:S000002448)
GO-CAM causal activity model. Organism: Saccharomyces cerevisiae S288C.

Annotated activities:
- RSM10 acts in mitochondrial translation [curator inference: PMID 11278769]
- RSM10 has structural constituent of ribosome [direct assay: PMID 11278769]
Other statements:
- RSM10 (located in mitochondrion) [high throughput direct assay: PMID 16823961]
- RSM10 (part of mitochondrial small ribosomal subunit) [direct assay: PMID 11278769]